MNXR117871: lipoyl amidotransferase

Reaction: a [lipoyl-carrier protein]-L-lysine + a [glycine-cleavage complex H protein] N6-[(R)-lipoyl]-L-lysine = a [lipoyl-carrier protein]-N6-[(R)-lipoyl]-L-lysine + [glycine cleavage system lipoyl-carrier protein]-L-lysine
Mass and charge balanced.
Compounds:
- a [lipoyl-carrier protein]-L-lysine (MNXM146358; metacycM:Lipoyl-Protein-L-Lysine), C6H13N2O*2, charge 1, SMILES [*]N[C@@H](CCCC[NH3+])C([*])=O
- a [glycine-cleavage complex H protein] N6-[(R)-lipoyl]-L-lysine (MNXM7712; metacycM:PROTEIN-LIPOYLLYSINE), C14H24N2O2S2*2, charge 0, SMILES [*]N[C@@H](CCCCNC(=O)CCCC[C@H]1CCSS1)C([*])=O
- a [lipoyl-carrier protein]-N6-[(R)-lipoyl]-L-lysine (MNXM741252; metacycM:Lipoyl-Protein-N6-lipoyllysine), C14H24N2O2S2*2, charge 0, SMILES [*]N[C@@H](CCCCNC(=O)CCCC[C@H]1CCSS1)C([*])=O
- [glycine cleavage system lipoyl-carrier protein]-L-lysine (MNXM97327; metacycM:Gcv-H), C6H13N2O*2, charge 1, SMILES [*]N[C@@H](CCCC[NH3+])C([*])=O
EC numbers: 2.3.1.200 (lipoyl amidotransferase)

The same reaction in each source database:
- MetaCyc RXN-13032: a [glycine-cleavage complex H protein] N6-[(R)-lipoyl]-L-lysine + a [lipoyl-carrier protein]-L-lysine <=> a [lipoyl-carrier protein]-N6-[(R)-lipoyl]-L-lysine + [glycine cleavage system lipoyl-carrier protein]-L-lysine
